EC 3.2.1.4: cellulase (BRENDA) (part 47 of 49)
Reaction: endohydrolysis of (1->4)-beta-D-glucosidic linkages in cellulose, lichenin and cereal beta-D-glucans

Names used (continued):
- Cel5A; [Eubacterium] cellulosolvens, unidentified microorganism, Trichoderma reesei, Bacillus subtilis, Thermobifida fusca, Thermotoga maritima, Phanerodontia chrysosporium, Talaromyces verruculosus, Aspergillus niger, uncultured archaeon [Yoda 2005, Voget 2006, Qin 2008, Lin 2009, Deng 2010, Batista 2011, Chen 2013, Chang 2016, Huy 2016b, Datta 2010, Dotsenko 2016, Zheng 2018, Suleiman 2019]
- cel5B; Cytophaga hutchinsonii [Zhu 2016]
- Cel5E; Acetivibrio thermocellus [Ichikawa 2016]
- Cel6A; Thermobifida fusca [Deng 2010, Batista 2011]
- Cel6A (E2); Thermobifida fusca [Andre 2003]
- Cel6B; Thermobifida fusca [Batista 2011]
- Cel6C; Humicola insolens [Xu 2015b]
- CEL7; Solanum lycopersicum [Karczmarek 2008]
- Cel7A; Melanocarpus albomyces, Trichoderma reesei, Aspergillus fischeri, Rasamsonia emersonii [Szijarto 2008, Beckham 2010, Liu 2015, Voutilainen 2010, Wolski 2016]
- Cel7B; Trichoderma reesei, Melanocarpus albomyces [Alriksson 2009, Szijarto 2008]
- Cel8; Photobacterium panuliri [Deep 2016]
- Cel8A; Lysobacter sp., Acetivibrio thermocellus, Lysobacter enzymogenes [Ogura 2006, Fernandes 2016, Saraihom 2016]
- Cel8M; Escherichia coli [Lin 2016]
- Cel8Y; Aquifex aeolicus [Kim 2000]
- Cel9A; Cytophaga hutchinsonii, Populus tremula x Populus tremuloides, Thermobifida fusca, Alicyclobacillus acidocaldarius [Louime 2007, Rudsander 2008, Deng 2010, Batista 2011, Kostylev 2014, Younesi 2016]
- CEL9A-50; Corbicula japonica [Sakamoto 2008]
- CEL9A-65; Corbicula japonica [Sakamoto 2008]
- Cel9A-68 (Cel9A is secreted as a 90400 Da protein. Limited proteolysis of Cel9A produces Cel9A-68); Thermobifida fusca [Zhou 2004]
- CEL9A-82; Corbicula japonica [Sakamoto 2008]
- Cel9A-90 (Cel9A is secreted as a 90400 Da protein. Limited proteolysis of Cel9A produces Cel9A-68); Thermobifida fusca [Zhou 2004]
- Cel9B; Thermobifida fusca [Deng 2010, Batista 2011]
- CEL9C1; Solanum lycopersicum [Karczmarek 2008]
- Cel9K; Paenibacillus sp. X4 [Lee 2018]
- Cel9M; Ruminiclostridium cellulolyticum [Belaich 2002]
- Cel9Q; Acetivibrio thermocellus [Jeng 2019]
- CelA; Thermotoga maritima, Caldicellulosiruptor saccharolyticus, Acetivibrio thermocellus [Cheng 2012, Xu 2015a, Lian 2014, Lan Thanh Bien 2014]
- CelB; Caldicellulosiruptor saccharolyticus, Acetivibrio thermocellus, Dictyoglomus turgidum [Xu 2015a, Lan Thanh Bien 2014, Fusco 2018]
- CelC2 cellulase; Rhizobium leguminosarum bv. trifolii [Robledo 2008]
- CelCM3; uncultured bacterium [Khalili Ghadikolaei 2018]
- CelDR; Bacillus subtilis [Li 2008b]
- CelE; Ruminiclostridium cellulolyticum, Acetivibrio thermocellus [Gaudin 2000, Kim 2014]
- CelF; Ruminiclostridium cellulolyticum [Smith 2012]
- Celf_1230; Cellulomonas fimi [Saxena 2018]
- Celf_3184; Cellulomonas fimi [Saxena 2018]
- CelG; Pseudoalteromonas haloplanktis, uncultured bacterium [Garsoux 2004, Okano 2015]
- CelG endoglucanase; Pseudoalteromonas haloplanktis [Violot 2003]
- CelI15; Bacillus subtilis [Yang 2010]
- cell-bound bacterial cellulase; Rhizobium leguminosarum bv. trifolii [Robledo 2008]
- CelL15; Bacillus subtilis [Li 2009]
- CelL73; Bacillus subtilis [Li 2009]
- cellic Ctec2; Trichoderma reesei [Zanchetta 2018]
- cellobiohydrolase; Coprinopsis cinerea, Trichoderma reesei [Liu 2010, Thongekkaew 2013]
- cellobiohydrolase I; Trichoderma reesei [Qi 2014]
- Celluclast; Trichoderma reesei [Kubicek-Pranz 1991]
- Cellulase; Pyrococcus horikoshii, Fervidobacterium nodosum Rt17-B1, Orpinomyces sp. PC-2, Trichoderma reesei, Bacillus subtilis, Thermobifida fusca, Corbicula japonica, Teleogryllus emma, Saccharolobus solfataricus, Coptotermes formosanus, Melanocarpus albomyces, Trichoderma harzianum, Trichoderma virens, Trichoderma citrinoviride, Trichoderma strictipile, Populus alba [Kim 2008a, Zheng 2009, Ljungdahl 2008, Alriksson 2009, Lin 2009, Li 2008a, Gray 2009, Sakamoto 2008, Kim 2008b, Maurelli 2008, Zhang 2009, Szijarto 2008, Chandra 2009, Tebeka 2009, Bommarius 2008, Li 2008b, Hartati 2008]
- cellulase 12A; Thermotoga maritima [Cheng 2011, Cheng 2012]
- cellulase A; Cellulomonas fimi [Cockburn 2010, Cockburn 2011]
- cellulase Cel48F; Ruminiclostridium cellulolyticum [Parsiegla 2008]
- cellulase Cel9A; Thermobifida fusca [Rudsander 2008]
- cellulase Cel9M (shortest variant of family 9 cellulases which contains only the catalytic module to interact with the substrate); Ruminiclostridium cellulolyticum [Parsiegla 2002]
- cellulase CelC2 (is essential for primary symbiotic infection of legume host roots); Rhizobium leguminosarum bv. trifolii [Robledo 2008]
- cellulase CelE; Acetivibrio thermocellus [Abdeev 2001]
- cellulase CM3; uncultured bacterium [Khalili Ghadikolaei 2018]
- cellulase EGX; Ampullaria crossean [Wang 2003]
- cellulase II; Thermoascus aurantiacus [Tong 1980]
- cellulase III; Apriona germari [Wei 2006]
- cellulase K; Bacillus sp. (in: Bacteria) [Shirai 2001]
- cellulase T; Trichoderma reesei [Kubicek-Pranz 1991]
- cellulase Xf818; Xylella fastidiosa [Wulff 2006]
- cellulases I; Thermoascus aurantiacus [Tong 1980]
- cellulases III; Thermoascus aurantiacus [Tong 1980]
- Cellulysin; Trichoderma reesei [Kubicek-Pranz 1991]
- CelP; Paenibacillus sp. M33 [Kanchanadumkerng 2017]
- celS; Saccharolobus solfataricus [Limauro 2001]
- CelStrep; Streptomyces sp. G12 [Cecchini 2018]
- celVA; Alicyclobacillus vulcanalis [Boyce 2015]
- CelX; Pseudoalteromonas sp. DY3 [Basit 2018]
- CenA; Cellulomonas fimi [Cockburn 2010, Cockburn 2011]
- CenC; Acetivibrio thermocellus [Haq 2017]
- CfCel6A; Cellulomonas fimi [Saxena 2018]
- CfCel6C; Cellulomonas fimi [Saxena 2018]
- CfEG3a; Coptotermes formosanus [Zhang 2009]
- CHU_1280 (locus name); Cytophaga hutchinsonii [Zhu 2016]
- CHU_2103 (locus name); Cytophaga hutchinsonii [Zhu 2016]
- CjCel9A; Corbicula japonica [Sakamoto 2008]
- Clocel_2741; Clostridium cellulovorans [Kim 2016b]
- CMCase; Aspergillus oryzae, Staphylotrichum coccosporum, Caecomyces sp. CR4, Bacillus sp. (in: Bacteria), Talaromyces pinophilus, Marinobacter sp., Bacillus subtilis, Streptomyces ruber, Geobacillus sp., Sclerotinia sclerotiorum, Aspergillus tubingensis, Amphobotrys ricini, Thermobia domestica, Ctenolepisma longicaudatum [Javed 2008, Koga 2008, Matsui 2008, Saleem 2008, Prasetyo 2010, Shanmughapriya 2009, Yang 2010, El-Sersy 2010, Rastogi 2010, Hideno 2011, Deka 2013, Chahed 2014, Prajapati 2018, Silva 2018, Pothula 2019]
- CMCase-I; Gymnascella citrina [Jabbar 2008]
- CMCax; Komagataeibacter xylinus [Koo 1998]
- CMcellulase; Bacillus mycoides [Balasubramanian 2012]
- Csac_1076; Caldicellulosiruptor saccharolyticus [Xu 2015a]
- Csac_1078; Caldicellulosiruptor saccharolyticus [Xu 2015a]
- CSCMCase; Cryptococcus sp. S-2 [Thongekkaew 2008]
- ctCel9D-Cel44A (bifunctional multimodular cellulase); Acetivibrio thermocellus [Najmudin 2005]
- CTendo45; Thermochaetoides thermophila [Zhou 2017, Li 2018b]
- ctendo7; Thermochaetoides thermophila [Hua 2018, Li 2018b]
- CtGH5; Acetivibrio thermocellus [Nath 2019]
- Cthe_0435; Acetivibrio thermocellus [Urresti 2018]
- CTHT_0045780 (gene name, UniProt); Thermochaetoides thermophila [Hua 2018, Li 2018b]
- CyPB; Orpinomyces sp. PC-2 [Ljungdahl 2008]
- DCC85_10145 (locus name); Paenibacillus sp. CAA11 [Kim 2018]
- DK-85; Trichoderma reesei [Kubicek-Pranz 1991]
- Dockerin type 1 (UniProt); Acetivibrio thermocellus [Urresti 2018]
- Dtur_0671; Dictyoglomus turgidum [Fusco 2018]
- E1 endoglucanase; Acidothermus cellulolyticus [Sun 2007]
- Econase; Trichoderma reesei [Kubicek-Pranz 1991]
- EfPh; Pyrococcus horikoshii [Kishishita 2015]
- EG I; Trichoderma reesei [Rahman 2009a]
- EG III; Trichoderma reesei [Rahman 2009a]

References:
[Kubicek-Pranz 1991] Kubicek-Pranz, E.M.; Gsur, A.; Hayn, M.; Kubicek, C.P. Characterization of commercial Trichoderma reesei cellulase preparation by denaturing electrophoresis (SDS-PAGE) and immunostaining using monoclonal antibodies (1991), Biotechnol. Appl. Biochem., 14, 317-323.
[Koo 1998] Koo, H.M.; Song, S.H.; Pyun, Y.R.; Kim, Y.S. Expression and characterization of CMCax having beta-1,4-endoglucanase activity fom Acetobacter xylinum (1998), J. Biochem. Mol. Biol., 31, 53-57.
[Violot 2003] Violot, S.; Haser, R.; Sonan, G.; Georlette, D.; Feller, G.; Aghajari, N. Expression, purification, crystallization and preliminary X-ray crystallographic studies of a psychrophilic cellulase from Pseudoalteromonas haloplanktis (2003), Acta Crystallogr. Sect. D, 59, 1256-1258.
[Kim 2000] Kim, J.O.; Park, S.R.; Lim, W.J.; Ryu, S.K.; Kim, M.K.; An, C.L.; Cho, S.J.; Park, Y.W.; Kim, J.H.; Yun, H.D. Cloning and characterization of thermostable endoglucanase (Cel8Y) from the hyperthermophilic Aquifex aeolicus VF5 (2000), Biochem. Biophys. Res. Commun., 279, 420-426.
[Parsiegla 2002] Parsiegla, G.; Belaich, A.; Belaich, J.P.; Haser, R. Crystal structure of the cellulase Cel9M enlightens structure/function relationships of the variable catalytic modules in glycoside hydrolases (2002), Biochemistry, 41, 11134-11142.
[Abdeev 2001] Abdeev, R.M.; Goldenkova, I.V.; Musiychuk, K.A.; Piruzian, E.S. Exploring the properties of thermostable Clostridium thermocellum cellulase CelE for the purpose of its expression in plants (2001), Biochemistry, 66, 808-813.
[Gaudin 2000] Gaudin, C.; Belaich, A.; Champ, S.; Belaich, J.P. CelE, a multidomain cellulase from Clostridium cellulolyticum: a key enzyme in the cellulosome? (2000), J. Bacteriol., 182, 1910-1915.
[Belaich 2002] Belaich, A.; Parsiegla, G.; Gal, L.; Villard, C.; Haser, R.; Belaich, J.P. Cel9M, a new family 9 cellulase of the Clostridium cellulolyticum cellulosome (2002), J. Bacteriol., 184, 1378-1384.
[Shirai 2001] Shirai, T.; Ishida, H.; Noda, J.; Yamane, T.; Ozaki, K.; Hakamada, Y.; Ito, S. Crystal structure of alkaline cellulase K: insight into the alkaline adaptation of an industrial enzyme (2001), J. Mol. Biol., 310, 1079-1087.
[Andre 2003] Andre, G.; Kanchanawong, P.; Palma, R.; Cho, H.; Deng, X.; Irwin, D.; Himmel, M.E.; Wilson, D.B.; Brady, J.W. Computational and experimental studies of the catalytic mechanism of Thermobifida fusca cellulase Cel6A (E2) (2003), Protein Eng., 16, 125-134.
[Wang 2003] Wang, J.; Ding, M.; Li, Y.H.; Chen, Q.X.; Xu, G.J.; Zhao, F.K. A monovalent anion affected multi-functional cellulase EGX from the mollusca,Ampullaria crossean (2003), Protein Expr. Purif., 31, 108-114.
[Najmudin 2005] Najmudin, S.; Guerreiro, C.I.; Ferreira, L.M.; Romao, M.J.; Fontes, C.M.; Prates, J.A. Overexpression, purification and crystallization of the two C-terminal domains of the bifunctional cellulase ctCel9D-Cel44A from Clostridium thermocellum (2005), Acta Crystallogr. Sect. F, 61, 1043-1045.
[Yoda 2005] Yoda, K.; Toyoda, A.; Mukoyama, Y.; Nakamura, Y.; Minato, H. Cloning, sequencing, and expression of a Eubacterium cellulosolvens 5 gene encoding an endoglucanase (Cel5A) with novel carbohydrate-binding modules, and properties of Cel5A (2005), Appl. Environ. Microbiol., 71, 5787-5793.
[Garsoux 2004] Garsoux, G.; Lamotte, J.; Gerday, C.; Feller, G. Kinetic and structural optimization to catalysis at low temperatures in a psychrophilic cellulase from the Antarctic bacterium Pseudoalteromonas haloplanktis (2004), Biochem. J., 384, 247-253.
[Zhou 2004] Zhou, W.; Irwin, D.C.; Escovar-Kousen, J.; Wilson, D.B. Kinetic studies of Thermobifida fusca Cel9A active site mutant enzymes (2004), Biochemistry, 43, 9655-9663.
[Louime 2007] Louime, C.; Abazinge, M.; Johnson, E.; Latinwo, L.; Ikediobi, C.; Clark, A.M. Molecular cloning and biochemical characterization of a family-9 endoglucanase with an unusual structure from the gliding bacteria Cytophaga hutchinsonii (2007), Appl. Biochem. Biotechnol., 141, 127-138.
[Sun 2007] Sun, Y.; Cheng, J.J.; Himmel, M.E.; Skory, C.D.; Adney, W.S.; Thomas, S.R.; Tisserat, B.; Nishimura, Y.; Yamamoto, Y.T. Expression and characterization of Acidothermus cellulolyticus E1 endoglucanase in transgenic duckweed Lemna minor 8627 (2007), Biores. Technol., 98, 2866-2872.
[Ogura 2006] Ogura, J.; Toyoda, A.; Kurosawa, T.; Chong, A.L.; Chohnan, S.; Masaki, T. Purification, characterization, and gene analysis of cellulase (Cel8A) from Lysobacter sp. IB-9374 (2006), Biosci. Biotechnol. Biochem., 70, 2420-2428.
[Wei 2006] Wei, Y.D.; Lee, K.S.; Gui, Z.Z.; Yoon, H.J.; Kim, I.; Zhang, G.Z.; Guo, X.; Sohn, H.D.; Jin, B.R. Molecular cloning, expression, and enzymatic activity of a novel endogenous cellulase from the mulberry longicorn beetle, Apriona germari (2006), Comp. Biochem. Physiol. B, 145B, 220-229.
[Wulff 2006] Wulff, N.A.; Carrer, H.; Pascholati, S.F. Expression and purification of cellulase Xf818 from Xylella fastidiosa in Escherichia coli (2006), Curr. Microbiol., 53, 198-203.
[Limauro 2001] Limauro, D.; Cannio, R.; Fiorentino, G.; Rossi, M.; Bartolucci, S. Identification and molecular characterization of an endoglucanase gene, celS, from the extremely thermophilic archaeon Sulfolobus solfataricus. (2001), Extremophiles, 5, 213-219.
[Voget 2006] Voget, S.; Steele, H.L.; Streit, W.R. Characterization of a metagenome-derived halotolerant cellulase (2006), J. Biotechnol., 126, 26-36.
[Jabbar 2008] Jabbar, A.; Rashid, M.H.; Javed, M.R.; Perveen, R.; Malana, M.A. Kinetics and thermodynamics of a novel endoglucanase (CMCase) from Gymnoascella citrina produced under solid-state condition (2008), J. Ind. Microbiol. Biotechnol., 35, 515-524.
[Parsiegla 2008] Parsiegla, G.; Reverbel, C.; Tardif, C.; Driguez, H.; Haser, R. Structures of mutants of cellulase Cel48F of Clostridium cellulolyticum in complex with long hemithiocellooligosaccharides give rise to a new view of the substrate pathway during processive action (2008), J. Mol. Biol., 375, 499-510.
[Qin 2008] Qin, Y.; Wei, X.; Liu, X.; Wang, T.; Qu, Y. Purification and characterization of recombinant endoglucanase of Trichoderma reesei expressed in Saccharomyces cerevisiae with higher glycosylation and stability (2008), Protein Expr. Purif., 58, 162-167.
[Kim 2008a] Kim, H.W.; Mino, K.; Ishikawa, K. Crystallization and preliminary X-ray analysis of endoglucanase from Pyrococcus horikoshii (2008), Acta Crystallogr. Sect. F, 64, 1169-1171.
[Zheng 2009] Zheng, B.; Yang, W.; Wang, Y.; Feng, Y.; Lou, Z. Crystallization and preliminary crystallographic analysis of thermophilic cellulase from Fervidobacterium nodosum Rt17-B1 (2009), Acta Crystallogr. Sect. F, 65, 219-222.
[Ljungdahl 2008] Ljungdahl, L.G. The cellulase/hemicellulase system of the anaerobic fungus Orpinomyces PC-2 and aspects of its applied use (2008), Ann. N. Y. Acad. Sci., 1125, 308-321.
[Javed 2008] Javed, M.R.; Rashid, M.H.; Nadeem, H.; Riaz, M.; Perveen, R. Catalytic and Thermodynamic Characterization of Endoglucanase (CMCase) from Aspergillus oryzae cmc-1 (2008), Appl. Biochem. Biotechnol., 157, 483-497.
[Koga 2008] Koga, J.; Baba, Y.; Shimonaka, A.; Nishimura, T.; Hanamura, S.; Kono, T. Purification and characterization of a new family 45 endoglucanase, STCE1, from Staphylotrichum coccosporum and its overproduction in Humicola insolens (2008), Appl. Environ. Microbiol., 74, 4210-4217.
[Alriksson 2009] Alriksson, B.; Rose, S.H.; van Zyl, W.H.; Sjoede, A.; Nilvebrant, N.O.; Joensson, L.J. Cellulase production from spent lignocellulose hydrolysates by recombinant Aspergillus niger (2009), Appl. Environ. Microbiol., 75, 2366-2374.
[Lin 2009] Lin, L.; Meng, X.; Liu, P.; Hong, Y.; Wu, G.; Huang, X.; Li, C.; Dong, J.; Xiao, L.; Liu, Z. Improved catalytic efficiency of endo-beta-1,4-glucanase from Bacillus subtilis BME-15 by directed evolution (2009), Appl. Microbiol. Biotechnol., 82, 671-679.
[Rudsander 2008] Rudsander, U.J.; Sandstrom, C.; Piens, K.; Master, E.R.; Wilson, D.B.; Brumer Iii, H.; Kenne, L.; Teeri, T.T. Comparative NMR analysis of cellooligosaccharide hydrolysis by GH9 bacterial and plant endo-1,4-beta-glucanases (2008), Biochemistry, 47, 5235-5241.
[Li 2008a] Li, Y.; Wilson, D.B. Chitin binding by Thermobifida fusca cellulase catalytic domains (2008), Biotechnol. Bioeng., 100, 644-652.
[Gray 2009] Gray, B.N.; Ahner, B.A.; Hanson, M.R. High-level bacterial cellulase accumulation in chloroplast-transformed tobacco mediated by downstream box fusions (2009), Biotechnol. Bioeng., 102, 1045-1054.
[Sakamoto 2008] Sakamoto, K.; Uji, S.; Kurokawa, T.; Toyohara, H. Immunohistochemical, in situ hybridization and biochemical studies on endogenous cellulase of Corbicula japonica (2008), Comp. Biochem. Physiol. B, 150, 216-221.
[Kim 2008b] Kim, N.; Choo, Y.M.; Lee, K.S.; Hong, S.J.; Seol, K.Y.; Je, Y.H.; Sohn, H.D.; Jin, B.R. Molecular cloning and characterization of a glycosyl hydrolase family 9 cellulase distributed throughout the digestive tract of the cricket Teleogryllus emma (2008), Comp. Biochem. Physiol. B, 150, 368-376.
[Matsui 2008] Matsui, H.; Ban-Tokuda, T. Studies on carboxymethyl cellulase and xylanase activities of anaerobic fungal isolate CR4 from the bovine rumen (2008), Curr. Microbiol., 57, 615-619.
[Maurelli 2008] Maurelli, L.; Giovane, A.; Esposito, A.; Moracci, M.; Fiume, I.; Rossi, M.; Morana, A. Evidence that the xylanase activity from Sulfolobus solfataricus Oalpha is encoded by the endoglucanase precursor gene (sso1354) and characterization of the associated cellulase activity (2008), Extremophiles, 12, 689-700.
[Zhang 2009] Zhang, D.; Lax, A.R.; Raina, A.K.; Bland, J.M. Differential cellulolytic activity of native-form and C-terminal tagged-form cellulase derived from coptotermes formosanus and expressed in E. coli (2009), Insect Biochem. Mol. Biol., 39, 516-522.
[Szijarto 2008] Szijarto, N.; Siika-Aho, M.; Tenkanen, M.; Alapuranen, M.; Vehmaanperae, J.; Reczey, K.; Viikari, L. Hydrolysis of amorphous and crystalline cellulose by heterologously produced cellulases of Melanocarpus albomyces (2008), J. Biotechnol., 136, 140-147.
[Chandra 2009] Chandra, M.; Kalra, A.; Sharma, P.K.; Sangwan, R.S. Cellulase production by six Trichoderma spp. fermented on medicinal plant processings (2009), J. Ind. Microbiol. Biotechnol., 36, 605-609.
[Tebeka 2009] Tebeka, I.R.; Silva, A.G.; Petri, D.F. Hydrolytic activity of free and immobilized cellulase (2009), Langmuir, 25, 1582-1587.
[Bommarius 2008] Bommarius, A.S.; Katona, A.; Cheben, S.E.; Patel, A.S.; Ragauskas, A.J.; Knudson, K.; Pu, Y. Cellulase kinetics as a function of cellulose pretreatment (2008), Metab. Eng., 10, 370-381.
[Li 2008b] Li, W.; Zhang, W.W.; Yang, M.M.; Chen, Y.L. Cloning of the thermostable cellulase gene from newly isolated Bacillus subtilis and its expression in Escherichia coli (2008), Mol. Biotechnol., 40, 195-201.
[Karczmarek 2008] Karczmarek, A.; Fudali, S.; Lichocka, M.; Sobczak, M.; Kurek, W.; Janakowski, S.; Roosien, J.; Golinowski, W.; Bakker, J.; Goverse, A.; Helder, J. Expression of two functionally distinct plant endo-beta-1,4-glucanases is essential for the compatible interaction between potato cyst nematode and its hosts (2008), Mol. Plant Microbe Interact., 21, 791-798.
[Hartati 2008] Hartati, S.; Sudarmonowati, E.; Park, Y.W.; Kaku, T.; Kaida, R.; Baba, K.; Hayashi, T. Overexpression of poplar cellulase accelerates growth and disturbs the closing movements of leaves in sengon (2008), Plant Physiol., 147, 552-561.
[Robledo 2008] Robledo, M.; Jimenez-Zurdo, J.I.; Velazquez, E.; Trujillo, M.E.; Zurdo-Pineiro, J.L.; Ramirez-Bahena, M.H.; Ramos, B.; Diaz-Minguez, J.M.; Dazzo, F.; Martinez-Molina, E.; Mateos, P.F. Rhizobium cellulase CelC2 is essential for primary symbiotic infection of legume host roots (2008), Proc. Natl. Acad. Sci. USA, 105, 7064-7069.
[Thongekkaew 2008] Thongekkaew, J.; Ikeda, H.; Masaki, K.; Iefuji, H. An acidic and thermostable carboxymethyl cellulase from the yeast Cryptococcus sp. S-2: purification, characterization and improvement of its recombinant enzyme production by high cell-density fermentation of Pichia pastoris (2008), Protein Expr. Purif., 60, 140-146.
[Saleem 2008] Saleem, M.; Akhtar, M.S.; Yasmin, R.; Zahid, M.; Malik, N.N.; Afzal, M.; Rajoka, M.I. Production, purification and characterization of beta-1,4-endoglucanase from a novel bacterial strain CTP-09 of a Bacillus sp (2008), Protein Pept. Lett., 15, 402-410.
[Prasetyo 2010] Prasetyo, J.; Sumita, S.; Okuda, N.; Park, E.Y. Response of cellulase activity in pH-controlled cultures of the filamentous fungus Acremonium cellulolyticus (2010), Appl. Biochem. Biotechnol., 162, 52-61.
[Shanmughapriya 2009] Shanmughapriya, S.; Kiran, G.S.; Selvin, J.; Thomas, T.A.; Rani, C. Optimization, purification, and characterization of extracellular mesophilic alkaline cellulase from sponge-associated Marinobacter sp. MSI032 (2009), Appl. Biochem. Biotechnol., 162, 625-640.
[Rahman 2009a] Rahman, Z.; Shida, Y.; Furukawa, T.; Suzuki, Y.; Okada, H.; Ogasawara, W.; Morikawa, Y. Evaluation and characterization of Trichoderma reesei cellulase and xylanase promoters (2009), Appl. Microbiol. Biotechnol., 82, 899-908.
[Deng 2010] Deng, Y.; Fong, S.S. Influence of culture aeration on the cellulase activity of Thermobifida fusca (2010), Appl. Microbiol. Biotechnol., 85, 965-974.
[Li 2009] Li, W.; Huan, X.; Zhou, Y.; Ma, Q.; Chen, Y. Simultaneous cloning and expression of two cellulase genes from Bacillus subtilis newly isolated from Golden Takin (Budorcas taxicolor Bedfordi) (2009), Biochem. Biophys. Res. Commun., 383, 397-400.
[Cockburn 2010] Cockburn, D.W.; Vandenende, C.; Clarke, A.J. Modulating the pH-activity profile of cellulase by substitution: replacing the general base catalyst aspartate with cysteinesulfinate in cellulase A from Cellulomonas fimi (2010), Biochemistry, 49, 2042-2050.
[Liu 2010] Liu, Y.; Yoshida, M.; Kurakata, Y.; Miyazaki, T.; Igarashi, K.; Samejima, M.; Fukuda, K.; Nishikawa, A.; Tonozuka, T. Crystal structure of a glycoside hydrolase family 6 enzyme, CcCel6C, a cellulase constitutively produced by Coprinopsis cinerea (2010), FEBS J., 277, 1532-1542.
[Beckham 2010] Beckham, G.T.; Matthews, J.F.; Bomble, Y.J.; Bu, L.; Adney, W.S.; Himmel, M.E.; Nimlos, M.R.; Crowley, M.F. Identification of amino acids responsible for processivity in a family 1 carbohydrate-binding module from a fungal cellulase (2010), J. Phys. Chem. B, 114, 1447-1453.
[Yang 2010] Yang, D.; Weng, H.; Wang, M.; Xu, W.; Li, Y.; Yang, H. Cloning and expression of a novel thermostable cellulase from newly isolated Bacillus subtilis strain I15 (2010), Mol. Biol. Rep., 37, 1923-1929.
[El-Sersy 2010] El-Sersy, N.; Abd-Elnaby, H.; Abou-Elela, G.; Ibrahim, H.; El-Toukhy, N. Optimization, economization and characterization of cellulase produced by marine Streptomyces ruber (2010), Afr. J. Biotechnol., 9, 6355-6364.
[Rastogi 2010] Rastogi, G.; Bhalla, A.; Adhikari, A.; Bischoff, K.M.; Hughes, S.R.; Christopher, L.P.; Sani, R.K. Characterization of thermostable cellulases produced by Bacillus and Geobacillus strains (2010), Biores. Technol., 101, 8798-8806.
[Hideno 2011] Hideno, A.; Inoue, H.; Tsukahara, K.; Yano, S.; Fang, X.; Endo, T.; Sawayama, S. Production and characterization of cellulases and hemicellulases by Acremonium cellulolyticus using rice straw subjected to various pretreatments as the carbon source (2011), Enzyme Microb. Technol., 48, 162-168.
[Batista 2011] Batista, P.R.; Costa, M.G.; Pascutti, P.G.; Bisch, P.M.; de Souza, W. High temperatures enhance cooperative motions between CBM and catalytic domains of a thermostable cellulase: mechanism insights from essential dynamics (2011), Phys. Chem. Chem. Phys., 13, 13709-13720.
[Cockburn 2011] Cockburn, D.; Clarke, A. Modulating the pH-activity profile of cellulase A from Cellulomonas fimi by replacement of surface residues (2011), Protein Eng., 24, 429-437.
[Cheng 2011] Cheng, Y.; Ko, T.; Wu, T.; Ma, Y.; Huang, C.; Lai, H.; Wang, A.; Liu, J.; Guo, R. Crystal structure and substrate-binding mode of cellulase 12A from Thermotoga maritima (2011), Proteins, 79, 1193-1204.
[Balasubramanian 2012] Balasubramanian, N.; Toubarro, D.; Teixeira, M.; Simos, N. Purification and biochemical characterization of a novel thermo-stable carboxymethyl cellulase from Azorean isolate Bacillus mycoides S122C (2012), Appl. Biochem. Biotechnol., 168, 2191-2204.
[Cheng 2012] Cheng, Y.; Ko, T.; Huang, J.; Wu, T.; Lin, C.; Luo, W.; Li, Q.; Ma, Y.; Huang, C.; Wang, A.; Liu, J.; Guo, R. Enhanced activity of Thermotoga maritima cellulase 12A by mutating a unique surface loop (2012), Appl. Microbiol. Biotechnol., 95, 661-669.
[Thongekkaew 2013] Thongekkaew, J.; Ikeda, H.; Masaki, K.; Iefuji, H. Fusion of cellulose binding domain from Trichoderma reesei CBHI to Cryptococcus sp. S-2 cellulase enhances its binding affinity and its cellulolytic activity to insoluble cellulosic substrates (2013), Enzyme Microb. Technol., 52, 241-246.
[Kishishita 2015] Kishishita, S.; Fujii, T.; Ishikawa, K. Heterologous expression of hyperthermophilic cellulases of archaea Pyrococcus sp. by fungus Talaromyces cellulolyticus (2015), J. Ind. Microbiol. Biotechnol., 42, 137-141.
[Chen 2013] Chen, Z.; Pereira, J.H.; Liu, H.; Tran, H.M.; Hsu, N.S.; Dibble, D.; Singh, S.; Adams, P.D.; Sapra, R.; Hadi, M.Z.; Simmons, B.A.; Sale, K.L. Improved activity of a thermophilic cellulase, Cel5A, from Thermotoga maritima on ionic liquid pretreated switchgrass (2013), PLoS ONE, 8, e79725.
[Deka 2013] Deka, D.; Jawed, M.; Goyal, A. Purification and characterization of an alkaline cellulase produced by Bacillus subtilis (AS3) (2013), Prep. Biochem. Biotechnol., 43, 256-270.
[Chahed 2014] Chahed, H.; Ezzine, A.; Mlouka, A.B.; Hardouin, J.; Jouenne, T.; Marzouki, M.N. Biochemical characterization, molecular cloning, and structural modeling of an interesting beta-1,4-glucanase from Sclerotinia sclerotiorum (2014), Mol. Biotechnol., 56, 340-350.
[Kostylev 2014] Kostylev, M.; Wilson, D. A distinct model of synergism between a processive endocellulase (TfCel9A) and an exocellulase (TfCel48A) from Thermobifida fusca (2014), Appl. Environ. Microbiol., 80, 339-344.
[Qi 2014] Qi, F.; Zhang, W.; Zhang, F.; Chen, G.; Liu, W Deciphering the effect of the different N-glycosylation sites on the secretion, activity, and stability of cellobiohydrolase I from Trichoderma reesei (2014), Appl. Environ. Microbiol., 80, 3962-3971.
[Boyce 2015] Boyce, A.; Walsh, G. Characterisation of a novel thermostable endoglucanase from Alicyclobacillus vulcanalis of potential application in bioethanol production (2015), Appl. Microbiol. Biotechnol., 99, 7515-7525.
[Xu 2015a] Xu, H.; Han, D.; Xu, Z. Expression of heterologous cellulases in Thermotoga sp. strain RQ2 (2015), Biomed Res. Int., 2015, 304523.
[Lian 2014] Lian, P.; Guo, H.; Smith, J.; Wei, D.; Guo, H. Catalytic mechanism and origin of high activity of cellulase TmCel12A at high temperature: A quantum mechanical/molecular mechanical study (2014), Cellulose, 21, 937-949.
[Kim 2014] Kim, S.J.; Hyeon, J.E.; Jeon, S.D.; Choi, G.W.; Han, S.O. Bi-functional cellulases complexes displayed on the cell surface of Corynebacterium glutamicum increase hydrolysis of lignocelluloses at elevated temperature (2014), Enzyme Microb. Technol., 66, 67-73.
[Smith 2012] Smith, M.A.; Rentmeister, A.; Snow, C.D.; Wu, T.; Farrow, M.F.; Mingardon, F.; Arnold, F.H. A diverse set of family 48 bacterial glycoside hydrolase cellulases created by structure-guided recombination (2012), FEBS J., 279, 4453-4465.
[Kim 2016b] Kim, S.J.; Joo, J.E.; Jeon, S.D.; Hyeon, J.E.; Kim, S.W.; Um, Y.S.; Han, S.O. Enhanced thermostability of mesophilic endoglucanase Z with a high catalytic activity at active temperatures (2016), Int. J. Biol. Macromol., 86, 269-276.
[Lan Thanh Bien 2014] Lan Thanh Bien, T.; Tsuji, S.; Tanaka, K.; Takenaka, S.; Yoshida, K. Secretion of heterologous thermostable cellulases in Bacillus subtilis (2014), J. Gen. Appl. Microbiol., 60, 175-182.
[Xu 2015b] Xu, X.; Li, J.; Zhang, W.; Huang, H.; Shi, P.; Luo, H.; Liu, B.; Zhang, Y., Zhang, Z., Fan, Y.; Yao, B. A neutral thermostable beta-1,4-glucanase from Humicola insolens Y1 with potential for applications in various industries (2015), PLoS One, 10, e0124925.
[Liu 2015] Liu, Y.; Dun, B.; Shi, P.; Ma, R.; Luo, H.; Bai, Y.; Xie, X.; Yao, B. A novel GH7 endo-beta-1,4-glucanase from Neosartorya fischeri P1 with good thermostability, broad substrate specificity and potential application in the brewing industry (2015), PLoS ONE, 10, e0137485.
[Chang 2016] Chang, C.J.; Lee, C.C.; Chan, Y.T.; Trudeau, D.L.; Wu, M.H.; Tsai, C.H.; Yu, S.M.; Ho, T.H.; Wang, A.H.; Hsiao, C.D.; Arnold, F.H.; Chao, Y.C. Exploring the mechanism responsible for cellulase thermostability by structure-guided recombination (2016), PLoS ONE, 11, e0147485.
[Okano 2015] Okano, H.; Kanaya, E.; Ozaki, M.; Angkawidjaja, C.; Kanaya, S. Structure, activity, and stability of metagenome-derived glycoside hydrolase family 9 endoglucanase with an N-terminal Ig-like domain (2015), Protein Sci., 24, 408-419.
[Tong 1980] Tong, C.C.; Cole, A.L.; Shepherd, M.G. Purification and properties of the cellulases from the thermophilic fungus Thermoascus aurantiacus (1980), Biochem. J., 191, 83-94.
[Huy 2016b] Huy, N.D.; Nguyen, C.L.; Park, H.S.; Loc, N.H.; Choi, M.S.; Kim, D.H.; Seo, J.W.; Park, S.M. Characterization of a novel manganese dependent endoglucanase belongs in GH family 5 from Phanerochaete chrysosporium (2016), J. Biosci. Bioeng., 121, 154-159 .
[Voutilainen 2010] Voutilainen, S.; Murray, P.; Tuohy, M.; Koivula, A. Expression of Talaromyces emersonii cellobiohydrolase Cel7A in Saccharomyces cerevisiae and rational mutagenesis to improve its thermostability and activity (2010), Protein Eng. Des. Sel., 23, 69-79 .
[Wolski 2016] Wolski, P.; Dana, C.; Clark, D.; Blanch, H. Engineering ionic liquid-tolerant cellulases for biofuels production (2016), Protein Eng. Des. Sel., 29, 117-122 .
[Fernandes 2016] Fernandes, V.; Costa, M.; Ribeiro, T.; Serrano, L.; Cardoso, V.; Santos, H.; Lordelo, M.; Ferreira, L.; Fontes, C. 1,3-1,4-beta-Glucanases and not 1,4-beta-glucanases improve the nutritive value of barley-based diets for broilers (2016), Anim. Feed Sci. Technol., 211, 153-163 .
[Saraihom 2016] Saraihom, S.; Kobayashi, D.; Lotrakul, P.; Prasongsuk, S.; Eveleigh, D.; Punnapayak, H. First report of a tropical Lysobacter enzymogenes producing bifunctional endoglucanase activity towards carboxymethylcellulose and chitosan (2016), Ann. Microbiol., 66, 907-919 .
[Deep 2016] Deep, K.; Poddar, A.; Das, S. Cloning, overexpression, and characterization of halostable, solvent-tolerant novel beta-endoglucanase from a marine bacterium Photobacterium panuliri LBS5T (DSM 27646T) (2016), Appl. Biochem. Biotechnol., 178, 695-709 .
[Haq 2017] Haq, I.U.; Akram, F. Enhanced production of a recombinant multidomain thermostable GH9 processive endo-1,4-beta-glucanase (CenC) from Ruminiclostridium thermocellum in a mesophilic host through various cultivation and induction strategies (2017), Appl. Biochem. Biotechnol., 183, 171-188 .
[Zhu 2016] Zhu, Y.; Han, L.; Hefferon, K.L.; Silvaggi, N.R.; Wilson, D.B.; McBride, M.J. Periplasmic Cytophaga hutchinsonii endoglucanases are required for use of crystalline cellulose as the sole source of carbon and energy (2016), Appl. Environ. Microbiol., 82, 4835-4845 .
[Ichikawa 2016] Ichikawa, S.; Yoshida, M.; Karita, S.; Kondo, M.; Goto, M. Carbohydrate-binding modules influence substrate specificity of an endoglucanase from Clostridium thermocellum (2016), Biosci. Biotechnol. Biochem., 80, 188-192 .
[Lin 2016] Lin, L.; Fu, C.; Huang, W. Improving the activity of the endoglucanase, Cel8M from Escherichia coli by error-prone PCR (2016), Enzyme Microb. Technol., 86, 52-58 .
[Fusco 2018] Fusco, F.A.; Ronca, R.; Fiorentino, G.; Pedone, E.; Contursi, P.; Bartolucci, S.; Limauro, D. Biochemical characterization of a thermostable endomannanase/endoglucanase from Dictyoglomus turgidum (2018), Extremophiles, 22, 131-140 .
[Datta 2010] Datta, S.; Holmes, B.; Park, J.; Chen, Z.; Dibble, D.; Hadi, M.; Blanch, H.; Simmons, B.; Sapra, R. Ionic liquid tolerant hyperthermophilic cellulases for biomass pretreatment and hydrolysis (2010), Green Chem., 12, 338-345 .
[Kanchanadumkerng 2017] Kanchanadumkerng, P.; Sakka, M.; Sakka, K.; Wiwat, C. Characterization of endoglucanase from Paenibacillus sp. M33, a novel isolate from a freshwater swamp forest (2017), J. Basic Microbiol., 57, 121-131 .
[Zhou 2017] Zhou, Q.; Ji, P.; Zhang, J.; Li, X.; Han, C. Characterization of a novel thermostable GH45 endoglucanase from Chaetomium thermophilum and its biodegradation of pectin (2017), J. Biosci. Bioeng., 124, 271-276 .
[Lee 2018] Lee, J.P.; Kim, Y.A.; Kim, S.K.; Kim, H. Characterization of a multimodular endo-beta-1,4-glucanase (Cel9K) from Paenibacillus sp. X4 with a potential additive for saccharification (2018), J. Microbiol. Biotechnol., 28, 588-596 .
[Younesi 2016] Younesi, F.; Pazhang, M.; Najavand, S.; Rahimizadeh, P.; Akbarian, M.; Mohammadian, M.; Khajeh, K. Deleting the Ig-like domain of Alicyclobacillus acidocaldarius endoglucanase Cel9A causes a simultaneous increase in the activity and stability (2016), Mol. Biotechnol., 58, 12-21 .
[Dotsenko 2016] Dotsenko, A.; Gusakov, A.; Rozhkova, A.; Sinitsyna, O.; Nemashkalov, V.; Sinitsyn, A. Effect of N-linked glycosylation on the activity and other properties of recombinant endoglucanase IIa (Cel5A) from Penicillium verruculosum (2016), Protein Eng. Des. Sel., 29, 495-501 .
[Urresti 2018] Urresti, S.; Cartmell, A.; Liu, F.; Walton, P.H.; Davies, G.J. Structural studies of the unusual metal-ion site of the GH124 endoglucanase from Ruminiclostridium thermocellum (2018), Acta Crystallogr. Sect. F, 74, 496-505 .
[Cecchini 2018] Cecchini, D.A.; Pepe, O.; Pennacchio, A.; Fagnano, M.; Faraco, V. Directed evolution of the bacterial endo-beta-1,4-glucanase from Streptomyces sp. G12 towards improved catalysts for lignocellulose conversion (2018), AMB Express, 8, 74 .
[Zheng 2018] Zheng, F.; Vermaas, J.; Zheng, J.; Wang, Y.; Tu, T.; Wang, X.; Xie, X.; Yao, B.; Beckham, G.; Luo, H. Activity and thermostability of GH5 endoglucanase chimeras from mesophilic and thermophilic parents (2018), Appl. Environ. Microbiol., 85, e02079-18 .
[Suleiman 2019] Suleiman, M.; Schroeder, C.; Klippel, B.; Schaefers, C.; Krueger, A.; Antranikian, G. Extremely thermoactive archaeal endoglucanase from a shallow marine hydrothermal vent from Vulcano Island (2019), Appl. Microbiol. Biotechnol., 103, 1267-1274 .
[Saxena 2018] Saxena, H.; Hsu, B.; de Asis, M.; Zierke, M.; Sim, L.; Withers, S.G.; Wakarchuk, W. Characterization of a thermostable endoglucanase from Cellulomonas fimi ATCC484 (2018), Biochem. Cell Biol., 96, 68-76 .
[Prajapati 2018] Prajapati, B.P.; Kumar Suryawanshi, R.; Agrawal, S.; Ghosh, M.; Kango, N. Characterization of cellulase from Aspergillus tubingensis NKBP-55 for generation of fermentable sugars from agricultural residues (2018), Biores. Technol., 250, 733-740 .
[Zanchetta 2018] Zanchetta, A.; Dos Santos, A.C.F.; Ximenes, E.; da Costa Carreira Nunes, C.; Boscolo, M.; Gomes, E.; Ladisch, M.R. Temperature dependent cellulase adsorption on lignin from sugarcane bagasse (2018), Biores. Technol., 252, 143-149 .
[Silva 2018] Silva, T.P.; de Albuquerque, F.S.; Dos Santos, C.W.V.; Franco, M.; Caetano, L.C.; Pereira, H.J.V. Production, purification, characterization and application of a new halotolerant and thermostable endoglucanase of Botrytis ricini URM 5627 (2018), Biores. Technol., 270, 263-269 .
[Nath 2019] Nath, P.; Dhillon, A.; Kumar, K.; Sharma, K.; Jamaldheen, S.B.; Moholkar, V.S.; Goyal, A. Development of bi-functional chimeric enzyme (CtGH1-L1-CtGH5-F194A) from endoglucanase (CtGH5) mutant F194A and ?-1,4-glucosidase (CtGH1) from Clostridium thermocellum with enhanced activity and structural integrity (2019), Biores. Technol., 282, 494-501 .
[Jeng 2019] Jeng, W.Y.; Liu, C.I.; Lu, T.J.; Lin, H.J.; Wang, N.C.; Wang, A.H. Crystal structures of the C-terminally truncated endoglucanase Cel9Q from Clostridium thermocellum complexed with cellodextrins and Tris (2019), ChemBioChem, 20, 295-307 .
[Khalili Ghadikolaei 2018] Khalili Ghadikolaei, K.; Gharechahi, J.; Haghbeen, K.; Akbari Noghabi, K.; Hosseini Salekdeh, G.; Shahbani Zahiri, H. A cold-adapted endoglucanase from camel rumen with high catalytic activity at moderate and low temperatures an anomaly of truly cold-adapted evolution in a mesophilic environment (2018), Extremophiles, 22, 315-326 .
[Basit 2018] Basit, A.; Liu, J.; Miao, T.; Zheng, F.; Rahim, K.; Lou, H.; Jiang, W. Characterization of two endo-beta-1, 4-xylanases from Myceliophthora thermophila and their saccharification efficiencies, synergistic with commercial cellulase (2018), Front. Microbiol., 9, 233 .
[Hua 2018] Hua, C.; Li, W.; Han, W.; Wang, Q.; Bi, P.; Han, C.; Zhu, L. Characterization of a novel thermostable GH7 endoglucanase from Chaetomium thermophilum capable of xylan hydrolysis (2018), Int. J. Biol. Macromol., 117, 342-349 .
[Kim 2018] Kim, E.S.; Kim, B.S.; Kim, K.Y.; Woo, H.M.; Lee, S.M.; Um, Y. Aerobic and anaerobic cellulose utilization by Paenibacillus sp. CAA11 and enhancement of its cellulolytic ability by expressing a heterologous endoglucanase (2018), J. Biotechnol., 268, 21-27 .
[Li 2018b] Li, W.; Ji, P.; Zhou, Q.; Hua, C.; Han, C. Insights into the synergistic biodegradation of waste papers using a combination of thermostable endoglucanase and cellobiohydrolase from Chaetomium thermophilum (2018), Mol. Biotechnol., 60, 49-54 .
[Pothula 2019] Pothula, R.; Shirley, D.; Perera, O.P.; Klingeman, W.E.; Oppert, C.; Abdelgaffar, H.M.Y.; Johnson, B.R.; Jurat-Fuentes, J.L. The digestive system in Zygentoma as an insect model for high cellulase activity (2019), PLoS ONE, 14, e0212505 .